A KEGG ortholog group

## Functional classification
  KEGG Orthology (KO) > Brite Hierarchies > Protein families: genetic information processing > Ubiquitin system
  Ubiquitin system > Ubiquitin ligases (E3) > Multi subunit type E3 > SCF complex > Target recognizing subunit (F-box)

Name of this ortholog: F-box protein 23
KEGG ortholog K10303
Symbol: FBXO23, TSPAN17

## Genes in model organisms
  Homo sapiens (human): TSPAN17
  Mus musculus (house mouse): Tspan17
  Rattus norvegicus (rat): Tspan17
  Danio rerio (zebrafish): tspan17

## References
  Haining EJ et al. The TspanC8 subgroup of tetraspanins interacts with A disintegrin and metalloprotease 10 (ADAM10) and regulates its maturation and cell surface expression. J Biol Chem 287:39753-65 (2012) PMID:23035126
